Integrins, beta (beta integrins)
Signalling relations curated in SPIKE. Organism: Homo sapiens.
beta integrins

- Family with members: ITGB1, ITGB2, ITGB3, ITGB4, ITGB5, ITGB6, ITGB7, ITGB8